SEED subsystem: Isoprenoid Biosynthesis: Interconversions

Functional roles, each with the reactions it catalyses.

Isopentenyl-diphosphate delta-isomerase (EC 5.3.3.2)
  rxn00830: Isopentenyldiphosphate <=> DMAPP
Isopentenyl-diphosphate delta-isomerase, FMN-dependent (EC 5.3.3.2)
  rxn00830: Isopentenyldiphosphate <=> DMAPP
(2E,6E)-farnesyl diphosphate synthase (EC 2.5.1.10)
  rxn01213: Isopentenyldiphosphate + DMAPP => PPi + Geranyldiphosphate
  rxn01466: Isopentenyldiphosphate + Geranyldiphosphate => PPi + Farnesyldiphosphate

Class: Fatty Acids, Lipids, and Isoprenoids > Isoprenoids